# uncharacterized protein
KEGG ortholog K09859

Functional classification
KEGG Orthology (KO) > Not Included in Pathway or Brite > Poorly characterized > Function unknown

Cross-references
COG: COG3014
